MNXR102098: Oxaloacetate decarboxylase sodium pump

Reaction: CO2 (MNXM13) [side 1] + pyruvate (MNXM23) [side 1] + 2 Na(+) (MNXM27) [side 2] = H(+) (MNXM1) [side 1] + 2 Na(+) (MNXM27) [side 1] + oxaloacetate (MNXM46) [side 1]
Mass and charge balanced. Transport between compartments.
Compounds:
- CO2 (MNXM13; chebi:16526), CO2, charge 0, SMILES O=C=O
- pyruvate (MNXM23; chebi:15361), C3H3O3, charge -1, SMILES CC(=O)C(=O)[O-]
- Na(+) (MNXM27; chebi:29101), Na, charge 1, SMILES [Na+]
- H(+) (MNXM1; mnx:PROTON), H, charge 1, SMILES [H+]
- oxaloacetate (MNXM46; chebi:16452), C4H2O5, charge -2, SMILES O=C([O-])CC(=O)C(=O)[O-]
EC numbers: 7.2.4.2 (oxaloacetate decarboxylase (Na(+) extruding))

The same reaction in each source database:
- BiGG OAADCS (Oxaloacetate decarboxylase sodium pump): CO2 CO2 [cytosol] + Pyruvate [cytosol] + 2 Sodium [periplasm] = H+ [cytosol] + 2 Sodium [cytosol] + Oxaloacetate [cytosol]
- MetaCyc RXN-19736: oxaloacetate [inside] + H+ [inside] + 2 Na+ [inside] => pyruvate [inside] + CO2 [inside] + 2 Na+ [outside]
- ModelSEED rxn30509 (Oxaloacetate Decarboxylase (na pump); OXDna): Oxaloacetate [inside] + H+ [outside] + 2 Na+ [inside] = CO2 [inside] + Pyruvate [inside] + 2 Na+ [outside]
- ModelSEED rxn43341: Oxaloacetate [inside] + H+ [inside] + 2 Na+ [inside] = CO2 [inside] + Pyruvate [inside] + 2 Na+ [outside]
